A mitochondriocentric signal-transducer-effector pathway to nonischemic cardiomyocyte necrosis
Mitochondria Play a Central Role in Nonischemic Cardiomyocyte Necrosis: Common to Acute and Chronic Stressor States. M. Usman Khan, et al. Pflugers Arch. ;464(1):123-131. PMC3386379, F1

A mitochondriocentric signal-transducer-effector pathway to nonischemic cardiomyocyte necrosis. Catecholamines and the calcitropic hormone, parathyroid hormone (PTH), each raises Ca2+ entry leading to intracellular Ca2+ overloading with the ensuing increment in cytosolic [Ca2+]i and mitochondrial [Ca2+]m, specifically the subsarcolemmal (SSM) population of these organelles. In response to mitochondrial Ca2+ overloading and ATP depletion, there follows the induction of oxidative stress by these organelles and subsequent opening of their inner membrane permeability transition pore (mPTP) with solute entry, osmotic swelling and structural degeneration of these organelles. This programmed sequence of events leads to cardiomyocyte necrosis with a leakage of intracellular contents, including troponins. Tissue repair follows the loss of necrotic cardiomyocytes. This healing eventuates in a reparative fibrosis that preserves the structural integrity of the myocardium. Microscopic scarring represents a morphologic trail, with elevated serum troponins, the biochemical footprints of cardiomyocyte necrosis

Candidate Homo sapiens genes, from OCR of the figure and alias matching: TNNT1, PTH, TNNI3, TNNC2, TNNT3, TNNI1, TNNT2, TNNC1, TNNI2
